MNXR182071: quinone reductase

Reaction: 6-decylubiquinol + NADP(+) = ubiquinone-2 + NADPH
Not balanced or not checked.
EC numbers: 1.6.5.2 (NAD(P)H dehydrogenase (quinone))

The same reaction in each source database:
- ModelSEED rxn36832 (quinone reductase; DT-diaphorase; NAD(P)H dehydrogenase; NAD(P)H dehydrogenase (quinone); NAD(P)H menadione reductase; NAD(P)H-quinone dehydrogenase; NAD(P)H-quinone oxidoreductase; NAD(P)H2 dehydrogenase (quinone); NAD(P)H: (quinone-acceptor)oxidoreductase; NAD(P)H: menadione oxidoreductase; NAD(P)H:(quinone-acceptor) oxidoreductase; NAD(P)H:quinone oxidoreductase; NADH-menadione reductase; NQO1; NQOR-RXN.c.metaexp.CPD-7249_NADP_NADPH_UBIQUINONE-2; QR1; dehydrogenase, reduced nicotinamide adenine dinucleotide (phosphate, quinone); diaphorase; flavoprotein NAD(P)H-quinone reductase; menadione oxidoreductase; menadione reductase; naphthoquinone reductase; p-benzoquinone reductase; phylloquinone reductase; reduced NAD(P)H dehydrogenase; reduced nicotinamide-adenine dinucleotide (phosphate) dehydrogenase; viologen accepting pyridine nucleotide oxidoreductase; vitamin K reductase; vitamin-K reductase): NADPH + 5 H+ + ubiquinone-2 = NADP + Decylubiquinol
- ModelSEED rxn36910 (quinone reductase; DT-diaphorase; NAD(P)H dehydrogenase; NAD(P)H dehydrogenase (quinone); NAD(P)H menadione reductase; NAD(P)H-quinone dehydrogenase; NAD(P)H-quinone oxidoreductase; NAD(P)H2 dehydrogenase (quinone); NAD(P)H: (quinone-acceptor)oxidoreductase; NAD(P)H: menadione oxidoreductase; NAD(P)H:(quinone-acceptor) oxidoreductase; NAD(P)H:quinone oxidoreductase; NADH-menadione reductase; NQO1; NQOR-RXN.d.metaexp.CPD-7249_NADP_NADPH_UBIQUINONE-2; QR1; dehydrogenase, reduced nicotinamide adenine dinucleotide (phosphate, quinone); diaphorase; flavoprotein NAD(P)H-quinone reductase; menadione oxidoreductase; menadione reductase; naphthoquinone reductase; p-benzoquinone reductase; phylloquinone reductase; reduced NAD(P)H dehydrogenase; reduced nicotinamide-adenine dinucleotide (phosphate) dehydrogenase; viologen accepting pyridine nucleotide oxidoreductase; vitamin K reductase; vitamin-K reductase): NADPH + 5 H+ + ubiquinone-2 = NADP + Decylubiquinol
